# Lipids (part 1 of 6)
KEGG BRITE hierarchy br08002

[FA Fatty acyls]
FA01 Fatty Acids and Conjugates
  FA0101 Straight chain fatty acids
    C00058 Formic acid
    C00033 Acetic acid
    C00163 Propanoic acid
    C00246 Butanoic acid
    C00803 Pentanoic acid
    C01585 Hexanoic acid
    C17714 Heptanoic acid
    C06423 Octanoic acid
    C01601 Nonanoic acid
    C17715 Undecanoic acid
    C01571 Decanoic acid
    C02679 Dodecanoic acid
    C17076 Tridecanoic acid
    C06424 Tetradecanoic acid
    C16537 Pentadecanoic acid
    C00249 Hexadecanoic acid
    C01530 Octadecanoic acid
    C16535 Nonadecanoic acid
    C06425 Icosanoic acid
    C08281 Docosanoic acid
    C08320 Tetracosanoic acid
    C21931 Hexacosanoic acid
    C21933 Octacosanoic acid
  FA0102 Branched fatty acids
    C02632 2-Methylpropanoate
    C18319 2-Methylbutanoic acid
    C08262 3-Methylbutanoic acid
    C16665 12-Methyltetradecanoic acid
    C16794 10-Methyloctadecanoic acid
    C08279 (E)-2,3-Dimethylacrylic acid
    C11950 3-Isopropyl-3-butenoic acid
    C18202 8-Methyl-6-nonenoic acid
    C16462 3,7-Dimethyl-6-octenoic acid
    C16461 3,7-Dimethylocta-2,6-dienoate
    C18206 cis-11-Methyl-2-dodecenoic acid
    C13787 17-Methyl-6Z-octadecenoic acid
    C00141 3-Methyl-2-oxobutanoic acid
    C06008 (3R)-3-Methyl-2-oxopentanoic acid
    C00671 (3S)-3-Methyl-2-oxopentanoic acid
    C03467 3-Oxo-4-methylpentanoic acid
    C04181 3-Hydroxy-3-methyl-2-oxobutanoic acid
    C04237 3-Hydroxy-3-methyl-2-oxopentanoic acid
    C16652 2-n-Propyl-3-oxopentanoic acid
    C16655 2-n-Propyl-4-oxopentanoic acid
    C07185 2-Propylpentanoic acid
    C16653 2-n-Propyl-2-pentenoic acid
    C16654 2-n-Propyl-3-pentenoic acid
    C16648 2-n-Propyl-4-pentenoic acid
    C16656 2-Propyl-2,4-pentadienoic acid
    C02930 2-Methylideneglutaric acid
    C11515 (2E)-2-(Methoxycarbonylmethyl)but-2-enedioic acid
  FA0103 Unsaturated fatty acids
    Monounsaturated fatty acids
      C00511 2-Propenoic acid
      C01771 (E)-But-2-enoic acid
      C08322 (Z)-Tetradec-9-enoic acid
      C21942 (Z)-Hexadec-6-enoic acid
      C08362 (Z)-Hexadec-9-enoic acid
      C16536 (E)-Heptadec-9-enoic acid
      C08363 (Z)-Octadec-6-enoic acid
      C00712 (Z)-Octadec-9-enoic acid
      C01712 (E)-Octadec-9-enoic acid
      C13910 Undec-10-enoic acid
      C21944 (Z)-Octadec-11-enoic acid
      C08367 (E)-Octadec-11-enoic acid
      C16526 (Z)-Icos-11-enoic acid
      C21946 (Z)-Icos-13-enoic acid
      C08316 (Z)-Docos-13-enoic acid
      C08323 (Z)-Tetracos-15-enoic acid
      C17278 (Z)-Hexacos-17-enoic acid
    Polyunsaturated fatty acids
      C21980 (6Z,9Z)-Hexadeca-6,9-dienoic acid
      C16344 (8Z,11Z,14Z)-Heptadeca-8,11,14-trienoic acid
      C04056 (9Z,11E)-Octadeca-9,11-dienoic acid
      C01595 (9Z,12Z)-Octadeca-9,12-dienoic acid
      C06426 (6Z,9Z,12Z)-Octadeca-6,9,12-trienoic acid
      C08315 (9Z,11E,13E)-Octadeca-9,11,13-trienoic acid
      C08364 (9Z,11E,13Z)-Octadeca-9,11,13-trienoic acid
      C06427 (9Z,12Z,15Z)-Octadeca-9,12,15-trienoic acid
      C16300 (6Z,9Z,12Z,15Z)-Octadeca-6,9,12,15-tetraenoic acid
      C16525 (11Z,14Z)-Icosa-11,14-dienoic acid
      C21936 (8Z,11Z)-Icosa-8,11-dienoic acid
      C03242 (8Z,11Z,14Z)-Icosa-8,11,14-trienoic acid
      C16522 (11Z,14Z,17Z)-Icosa-11,14,17-trienoic acid
      C21938 (5Z,8Z,11Z)-Icosa-5,8,11-trienoic acid
      C00219 (5Z,8Z,11Z,14Z)-Icosa-5,8,11,14-tetraenoic acid
      C12083 (5Z,7E,9E,14Z,17Z)-Icosa-5,7,9,14,17-pentaenoic acid
      C06428 (5Z,8Z,11Z,14Z,17Z)-Icosa-5,8,11,14,17-pentaenoic acid
      C16533 (13Z,16Z)-Docosa-13,16-dienoic acid
      C16534 (13E,16E,19E)-Docosa-13,16,19-trienoic acid
      C16527 (7Z,10Z,13Z,16Z)-Docosa-7,10,13,16-tetraenoic acid
      C16513 (7Z,10Z,13Z,16Z,19Z)-Docosa-7,10,13,16,19-pentaenoic acid
      C06429 (4Z,7Z,10Z,13Z,16Z,19Z)-Docosa-4,7,10,13,16,19-hexaenoic acid
      C21960 (11Z,14Z,17Z,20Z)-Hexacosa-11,14,17,20-tetraenoic acid
      C21948 (11Z,14Z,17Z,20Z,23Z)-Hexacosa-11,14,17,20,23-pentaenoic acid
      C21964 (8Z,11Z,14Z,17Z,20Z)-Hexacosa-8,11,14,17,20-pentaenoic acid
      C21952 (8Z,11Z,14Z,17Z,20Z,23Z)-Hexacosa-8,11,14,17,20,23-hexaenoic acid
      C21962 (13Z,16Z,19Z,22Z)-Octacosa-13,16,19,22-tetraenoic acid
      C21950 (13Z,16Z,19Z,22Z,25Z)-Octacosa-13,16,19,22,25-pentaenoic acid
      C21966 (10Z,13Z,16Z,19Z,22Z)-Octacosa-10,13,16,19,22-pentaenoic acid
      C21958 (10Z,13Z,16Z,19Z,22Z,25Z)-Octacosa-10,13,16,19,22,25-hexaenoic acid
    Acetylenic fatty acids
      C08459 Octadec-9-ynoic acid
      C07289 (Z)-9-Octadecen-12-ynoic acid
  FA0104 Hydroperoxy fatty acids
    C07338 (9Z,12Z)-(11S)-11-Hydroperoxyoctadeca-9,12-dienoic acid
    C04717 (9Z,11E)-(13S)-13-Hydroperoxyoctadeca-9,11-dienoic acid
    C04785 (9Z,11E,15Z)-(13S)-13-Hydroperoxyoctadeca-9,11,15-trienoic acid
    C05356 (6E,8Z,11Z,14Z)-(5S)-5-Hydroperoxyicosa-6,8,11,14-tetraenoic acid
    C05965 (5Z,8Z,10E,14Z)-(12S)-12-Hydroperoxyicosa-5,8,10,14-tetraenoic acid
    C05966 (5Z,8Z,11Z,13E)-(15S)-15-Hydroperoxyicosa-5,8,11,13-tetraenoic acid
  FA0105 Hydroxy fatty acids
    C05984 2-Hydroxybutanoic acid
    C01089 (R)-3-Hydroxybutanoic acid
    C03197 (S)-3-Hydroxybutanoic acid
    C00989 4-Hydroxybutanoic acid
    C02804 5-Hydroxypentanoic acid
    C06103 6-Hydroxyhexanoic acid
    C02774 10-Hydroxydecanoic acid
    C08317 12-Hydroxydodecanoic acid
    C13790 2S-Hydroxytetradecanoic acid
    C11849 3-Hydroxy-palmitic acid methyl ester
    C18218 16-Hydroxyhexadecanoic acid
    C08285 10,16-Dihydroxyhexadecanoic acid
    C03042 (R)-2-Hydroxyoctadecanoic acid
    C03045 (S)-2-Hydroxyoctadecanoic acid
    C08314 (9R,10R)-Dihydroxyoctadecanoic acid
    C03049 13-Hydroxydocosanoic acid
    C19623 22-Hydroxydocosanoic acid
    C20240 (2Z,4Z)-2-Hydroxyhexa-2,4-dienoic acid
    C11354 2-Hydroxy-cis-hex-2,4-dienoate
    C08365 (9Z)-(12R)-Hydroxyoctadecenoic acid
    C08318 (9Z,12Z)-(8R)-Hydroxyoctadeca-9,12-dienoic acid
    C07355 (9Z)-(7S,8S)-Dihydroxyoctadecenoic acid
    C14828 (12Z)-9,10-Dihydroxyoctadec-12-enoic acid
    C14829 (9Z)-12,13-Dihydroxyoctadec-9-enoic acid
    C07354 (9Z,12Z)-(7S,8S)-Dihydroxyoctadeca-9,12-dienoic acid
    C07357 (9Z,12Z,15Z)-(7S,8S)-Dihydroxyoctadeca-9,12,15-trienoic acid
    C06762 4-Hydroxy-2-oxohexanoic acid
    C03826 2-Dehydro-3-deoxy-D-arabinonic acid
    C00684 2-Dehydro-3-deoxy-L-arabinonic acid
    C01934 6-Deoxy-L-mannonic acid
    C01216 2-Dehydro-3-deoxy-D-galactonic acid
    C00204 2-Dehydro-3-deoxy-D-gluconic acid
    C02780 2,5-Didehydro-D-gluconic acid
    C04349 3-Deoxy-D-glycero-hexo-2,5-diulosonic acid
    C04471 4-Deoxy-L-erythro-hex-5-ulosuronic acid
    C02630 2-Hydroxyglutaric acid
    C03217 2-Hydroxy-3-oxoadipic acid
    C16850 2-Amino-3,7-dideoxy-D-threo-hept-6-ulosonic acid
    C00900 2-Hydroxy-2-methyl-3-oxobutanoic acid
    C06010 (2S)-2-Hydroxy-2-methyl-3-oxobutanoic acid
    C04272 (2R)-2,3-Dihydroxy-3-methylbutanoic acid
    C03264 (2R)-2-Hydroxy-4-methylpentanoic acid
    C06007 (2R,3R)-2,3-Dihydroxy-3-methylpentanoic acid
    C00418 (R)-Mevalonic acid
    C01107 (R)-5-Phosphomevalonic acid
    C01143 (R)-5-Diphosphomevalonic acid
    C01053 (R)-4-Dehydropantoic acid
    C06006 (2S)-2-ethyl-2-hydroxy-3-oxobutanoic acid
    C14463 (R)-3-Hydroxy-3-methyl-2-oxopentanoic acid
    C02488 (R)-2-Ethylmalic acid
    C02225 (2S,3S)-2-Methylcitric acid
    C04593 Methylisocitric acid
    C04115 4-Carboxy-4-hydroxy-2-oxoadipic acid
    C18067 6-Hydroxy-3,7-dimethyloctanoic acid
    C16651 3-Hydroxyvalproic acid
    C16649 4-Hydroxyvalproic acid
    C16650 5-Hydroxyvalproic acid
    C16793 Corynomycolic acid
  FA0106 Oxo fatty acids
    C00022 2-Oxopropanoic acid
    C00109 2-Oxobutanoic acid
    C00164 3-Oxobutanoic acid
    C06255 2-Oxopentanoic acid
    C02233 3-Oxopentanoic acid
    C03273 5-Oxopentanoic acid
    C00902 2-Oxohexanoic acid
    C02122 3-Oxohexanoic acid
    C02129 5-Oxohexanoic acid
    C16590 7-Oxoheptanoic acid
    C16322 9-Oxononanoic acid
    C13945 2-Oxodecanoic acid
    C02217 10-Oxodecanoic acid
    C02367 3-Oxododecanoic acid
    C00869 2-Oxooctadecanoic acid
    C06761 (4E)-2-Oxohexenoic acid
    C16311 12-Oxo-9(Z)-dodecenoic acid
    C16309 (10E)-12-Oxododecenoic acid
    C03508 L-2-Amino-3-oxobutanoic acid
    C01110 5-Amino-2-oxopentanoic acid
    C03341 2-Amino-4-oxopentanoic acid
    C03656 (5S)-5-Amino-3-oxohexanoic acid
    C01092 8-Amino-7-oxononanoic acid
    C12027 2-Amino-9,10-epoxy-8-oxodecanoic acid
    C03824 2-Aminomuconate semialdehyde
    C04575 (4R,5S)-4,5,6-Trihydroxy-2,3-dioxohexanoate
    C05601 4-Hydroxy-2-oxo-heptandioic acid
    C01180 2-Oxo-4-methylthiobutanoic acid
    C17211 2-Oxo-5-methylthiopentanoic acid
    C17216 2-Oxo-6-methylthiohexanoic acid
    C17220 2-Oxo-7-methylthioheptanoic acid
    C17224 2-Oxo-8-methylthiooctanoic acid
    C17228 2-Oxo-9-methylthiononanoic acid
    C17232 2-Oxo-10-methylthiodecanoic acid
    C00349 2-Methyl-3-oxopropanoate
    C06002 (S)-Methylmalonate semialdehyde
    C11405 (3R)-3-Isopropenyl-6-oxoheptanoic acid
    C11419 (3S)-3-Isopropenyl-6-oxoheptanoic acid
    C19914 Myriocin
  FA0107 Epoxy fatty acids
    C08368 (9Z)-(12S,13R)-12,13-Epoxyoctadecenoic acid
    C04594 (9Z)-(13S)-12,13-Epoxyoctadeca-9,11-dienoic acid
    C04672 (9Z,15Z)-(13S)-12,13-Epoxyoctadeca-9,11,15-trienoic acid
    C04849 (5Z,9E,14Z)-(8xi,11R,12S)-11,12-Epoxy-8-hydroxyicosa-5,9,14-trienoic acid
    C00909 (7E,9E,11Z,14Z)-(5S,6S)-5,6-Epoxyeicosa-7,9,11,14-tetraenoic acid
    C04834 (2E,6E)-(10R,11S)-10,11-Epoxy-3,7,11-trimethyltrideca-2,6-dienoic acid
    C04867 Methyl (2E,6E)-(10R,11S)-10,11-epoxy-3,7,11-trimethyltrideca-2,6-dienoate
  FA0108 Methoxy fatty acids
    C13792 (5Z)-2-Methoxyhexadecenoic acid
    C13946 (6Z)-2-Methoxyhexadecenoic acid
    C13947 2-Methoxyhexadecanoic acid
  FA0109 Halogenated fatty acids
    C06755 Chloroacetic acid
    C11149 Dichloroacetic acid
    C06614 trans-3-Chloroacrylic acid
    C03585 3-Chloro-cis,cis-muconic acid
    C03918 2,4-Dichloro-cis,cis-muconic acid
    C12835 2,5-Dichloro-4-oxohex-2-enedioic acid
    C12833 2,3,5-Trichloro-cis,cis-muconic acid
    C18241 Tetrachloro-cis,cis-muconic acid
    C19212 Bromochloroacetic acid
    C20123 Dibromoacetic acid
    C13793 (2Z)-3-Bromoheptenoic acid
    C13948 16-Fluorohexadecanoic acid
    C13949 9-Chloro-10-hydroxyhexadecanoic acid
  FA0110 Amino fatty acids
    C02261 (R)-2-Aminobutanoic acid
    C02356 (S)-2-Aminobutanoic acid
    C00334 4-Aminobutanoic acid
    C01826 (S)-2-Aminopentanoic acid
    C00431 5-Aminopentanoic acid
    C01933 (S)-2-Aminohexanoic acid
    C02378 6-Aminohexanoic acid
    C19325 11-Aminoundecanoic acid
    C13795 2S-Amino-tridecanoic acid
    C03401 (2S)-2,3-Diaminopropanoic acid
    C01037 7,8-Diaminononanoate
    C17234 2-Aminobut-2-enoic acid
    C00430 5-Amino-4-oxopentanoic acid
    C05520 2-Amino-3-oxohexanedioic acid
    C05715 4-Amino-4-cyanobutanoic acid
    C05717 2-Amino-4-cyanobutanoic acid
    C17221 2-Amino-7-(methylsulfanyl)heptanoic acid
    C17962 (2S)-2-Amino-4-(hydroxyphosphinyl)butanoic acid
    C05145 3-Aminoisobutyric acid
    C01205 (R)-3-Aminoisobutyric acid
    C03284 (S)-3-Aminoisobutyric acid
    C03665 2-Aminoisobutyric acid
  FA0111 Cyano fatty acids
    C05715 4-Amino-4-cyanobutanoic acid
    C05717 2-Amino-4-cyanobutanoic acid
  FA0112 Nitro fatty acids
    C13800 (9Z,12Z)-10-Nitrooctadeca-9,12-dienoic acid
    C13958 (9Z,12Z)-12-Nitrooctadeca-9,12-dienoic acid
  FA0113 Thia fatty acids
    C16593 7-Mercaptoheptanoic acid
    C16241 (R)-Lipoic acid
    C08276 3-Methylthiopropanoic acid
  FA0114 Carbocyclic fatty acids
    C08321 Malvalic acid
    C08366 Sterculic acid
    C13838 Lactobacillic acid
    C14987 2,3-Dihydroxycyclopentaneundecanoic acid
    C12100 omega-Cyclohexylundecanoic acid
    C12103 omega-Cycloheptylundecanoic acid
    C08282 Chaulmoogric acid
  FA0115 Heterocyclic fatty acids
    C13798 8-(5-Hexyl-furan-2-yl)-octanoic acid
  FA0116 Mycolic acids
    C04218 alpha,alpha'-Trehalose 6-mycolate
    C04465 alpha,alpha'-Trehalose 6,6'-bismycolate
    C13842 alpha-Semegma mycolic acid
  FA0117 Dicarboxylic acids
    C00383 Propanedioic acid
    C00042 Butanedionic acid
    C00489 Pentanedioic acid
    C06104 Hexanedioic acid
    C02656 Heptanedioic acid
    C08278 Octanedioic acid
    C08261 Nonanedioic acid
    C08277 Decanedioic acid
    C02678 Dodecanedioic acid
    C19615 Hexadecanedioic acid
    C19625 Docosanedioic acid
    C02214 (2E)-Pent-2-enedioic acid
    C16308 (2E)-Dodec-2-enedioic acid
    C02480 (2Z,4Z)-Hexa-2,4-dienedioic acid
    C02360 2-Hydroxyhexanedioic acid
    C03981 2-Hydroxybut-2-enedioic acid
    C05601 4-Hydroxy-2-oxoheptanedioic acid
    C06201 2,4-Dihydroxyhept-2-enedioc acid
    C03676 (2E,4Z)-3-Hydroxyhexa-2,4-dienedioic acid
    C00879 Galactaric acid
    C00818 D-Glucaric acid
    C00036 2-Oxobutanedioic acid
    C00322 2-Oxohexanedioic acid
    C00846 3-Oxohexanedioic acid
    C03453 (2Z)-5-Oxohex-2-enedioic acid
    C02167 (2Z)-4,6-Dioxohept-2-enedioic acid
    C01061 (2E)-4,6-Dioxooct-2-enedioic acid
    C01036 (2Z)-4,6-Dioxooct-2-enedioic acid
    C05840 2-Iminobutanedioic acid
    C02220 (2E,4Z)-2-Aminohexa-2,4-dienedioic acid
    C00666 (2S,6S)-2,6-Diaminoheptanedioic acid
    C04797 (2E,4Z,7S)-7-Amino-5-formyl-2-hydroxyocta-2,4-dienedioic acid
    C02170 Methylmalonic acid
    C01732 Mesaconic acid
    C02226 Citraconic acid
    C00490 Itaconic acid
    C06035 4-Methylene-2-oxoglutaric acid
    C02123 3-Propylmalic acid
    C02504 (2S)-2-Isopropylmalic acid
    C04002 (1Z)-But-1-ene-1,2,4-tricarboxylic acid
    C03666 (3Z)-Buta-1,3-diene-1,1,4-tricarboxylic acid
    C04324 (1E,3E)-4-Hydroxybuta-1,3-diene-1,2,4-tricarboxylic acid
    C04655 (2S,3S)-2-Hydroxytridecane-1,2,3-tricarboxylic acid
    C04529 (3S,4S)-3-Hydroxytetradecane-1,3,4-tricarboxylic acid
FA02 Octadecanoids
  FA0201 12-oxophytodienoic acid metabolites
    C01226 (15Z)-12-Oxophyto-10,15-dienoic acid
    C13816 (10Z,15Z)-(9R,13R)-12-Oxophyto-10,15-dienoic acid
    C04780 8-[(1S,2S)-3-Oxo-2-[(Z)-pent-2-enyl]cyclopentyl]octanoic acid
    C22503 8-[(1R,2R)-3-Oxo-2-{(Z)-pent-2-enyl}cyclopentyl]octanoic acid
  FA0202 Jasmonic acids
    C08490 cis-Jasmone
    C08491 (-)-Jasmonic acid
    C11512 (-)-Methyl jasmonate
    C16318 (+)-7-Isomethyljasmonate
    C16317 (+)-7-Isojasmonic acid
    C21385 trans-12-Hydroxyjasmonic acid
    C08482 Cucurbic acid
    C08558 Tuberonic acid glucoside
    C18699 (-)-Jasmonoyl-L-isoleucine
    C21509 Jasmonoyl-L-amino acid
  FA0203 Phytoprostanes
  FA0204 Phytofurans
  FA0205 Octadeca-1,2-dioxolanes
  FA0200 Other Octadecanoids
    C13791 (6R,7S)-6,7-Epoxyoctadecanoic acid
    C19418 9,10-Epoxyoctadecanoic acid
    C14836 9,10-12,13-Diepoxyoctadecanoic acid
    C14834 (11E)-9,10-Epoxyoctadecenoic acid
    C14825 (9R,10S)-(12Z)-9,10-Epoxyoctadecenoic acid
    C14826 (12R,13S)-(9Z)-12,13-Epoxyoctadecenoic acid
    C16324 (9S)-(10E,12Z,15Z)-9,10-Epoxyoctadecatri-10,12,15-enoic acid
    C14832 (10E)-(9S,12R,13S)-12,13-Epoxy-9-hydroxyoctadec-10-enoic acid
    C14837 9,10-Dihydroxy-12,13-epoxyoctadecanoic acid
    C08368 (9Z)-(12S,13R)-12,13-Epoxyoctadecenoic acid
    C04594 (9Z)-(13S)-12,13-Epoxyoctadeca-9,11-dienoic acid
    C04672 (9Z,15Z)-(13S)-12,13-Epoxyoctadeca-9,11,15-trienoic acid
    C14831 (9Z,12Z)-(8R)-8-Hydroperoxyoctadeca-9,12-dienoic acid
    C07338 (9Z,12Z)-(11S)-11-Hydroperoxyoctadeca-9,12-dienoic acid
    C04717 (9Z,11E)-(13S)-13-Hydroperoxyoctadeca-9,11-dienoic acid
    C04785 (9Z,11E,15Z)-(13S)-13-Hydroperoxyoctadeca-9,11,15-trienoic acid
    C14827 (10E,12Z)-(9S)-9-Hydroperoxyoctadeca-10,12-dienoic acid
    C16341 (2R)-(9Z,12Z,15Z)-2-Hydroperoxyoctadecatri-9,12,15-enoic acid
    C16321 (10E,12Z,15Z)-(9S)-9-Hydroperoxyoctadeca-10,12,15-trienoic acid
    C03042 (R)-2-Hydroxyoctadecanoic acid
    C03045 (S)-2-Hydroxyoctadecanoic acid
    C03195 (R)-10-Hydroxyoctadecanoic acid
    C19616 (9Z)-18-Hydroxyoctadec-9-enoic acid
    C08365 (9Z)-(12R)-Hydroxyoctadecenoic acid
    C08318 (9Z,12Z)-(8R)-Hydroxyoctadeca-9,12-dienoic acid
    C14762 (9Z, 11E)-(13S)-13-Hydroxyoctadeca-9,11-dienoic acid
    C14767 (10E,12Z)-(9S)-9-Hydroxyoctadeca-10,12-dienoic acid
    C16342 (2R)-(9Z,12Z,15Z)-2-Hydroxyoctadecatri-9,12,15-enoic acid
    C16326 (9S)-(10E,12Z,15Z)-9-Hydroxyoctadecatri-10,12,15-enoic acid
    C16316 (9Z,11E,14Z)-(13S)-13-Hydroxyoctadeca-9,11,14-trienoic acid
    C16346 (9Z,12Z,15Z)-17-Hydroxyoctadecatri-9,12,15-enoic acid
    C15988 (9S,10S)-9,10-Dihydroxyoctadecanoic acid
    C07355 (9Z)-(7S,8S)-Dihydroxyoctadecenoic acid
    C14828 (12Z)-9,10-Dihydroxyoctadec-12-enoic acid
    C14829 (9Z)-12,13-Dihydroxyoctadec-9-enoic acid
    C07354 (9Z,12Z)-(7S,8S)-Dihydroxyoctadeca-9,12-dienoic acid
    C07357 (9Z,12Z,15Z)-(7S,8S)-Dihydroxyoctadeca-9,12,15-trienoic acid
    C19621 9,10,18-Trihydroxyoctadecanoic acid
    C14833 (10E)-(9S,12S,13S)-9,12,13-Trihydroxyoctadec-10-enoic acid
    C14835 (11E)-9,10,13-Trihydroxyoctadec-11-enoic acid
    C00869 2-Oxooctadecanoic acid
    C14765 (9Z,11E)-13-Oxooctadeca-9,11-dienoic acid
    C14766 (10E,12Z)-9-Oxooctadeca-10,12-dienoic acid
    C08319 (9Z,11E,13E)-4-Oxooctadeca-9,11,13-trienoic acid
    C16325 (11Z,15Z)-10-Oxo-11,15-phytodienoic acid
FA03 Eicosanoids
  FA0301 Prostaglandins
    C02064 Prostanoic acid
    C04685 Prostaglandin A1
    C05953 Prostaglandin A2
    C00959 Prostaglandin B1
    C05954 Prostaglandin B2
    C04686 Prostaglandin C1
    C05955 Prostaglandin C2
    C06438 Prostaglandin D1
    C00696 Prostaglandin D2
    C04758 15-Keto-prostaglandin D2
    C13802 Prostaglandin D3
    C04741 Prostaglandin E1
    C05962 6-Keto-prostaglandin E1
    C04654 15-Keto-prostaglandin E1
    C00584 Prostaglandin E2
    C04707 15-Keto-prostaglandin E2
    C04671 15-Keto-13,14-dihydroprostaglandin E2
    C06439 Prostaglandin E3
    C06475 Prostaglandin F1alpha
    C05961 6-Keto-prostaglandin F1alpha
    C14795 2,3-Dinor-8-iso prostaglandin F1alpha
    C00639 Prostaglandin F2alpha
    C05959 11-epi-Prostaglandin F2alpha
    C05960 15-Keto-prostaglandin F2alpha
    C14794 2,3-Dinor-8-iso prostaglandin F2alpha
    C06872 (15S)-15-Methylprostaglandin F2alpha
    C02314 Prostaglandin F2beta
    C06476 Prostaglandin F3alpha
    C05956 Prostaglandin G2
    C00427 Prostaglandin H2
    C01312 Prostaglandin I2
    C04835 15-Keto-prostaglandin I2
    C05957 Prostaglandin J2
    C05958 delta-12-Prostaglandin J2
    C14717 15-Deoxy-delta-12,14-Prostaglandin J2
  FA0302 Leukotrienes
    C00909 Leukotriene A4
    C02165 Leukotriene B4
    C02166 Leukotriene C4
    C05951 Leukotriene D4
    C05952 Leukotriene E4
    C06462 Leukotriene F4
    C04853 20-Hydroxy-leukotriene B4
    C05949 12-Keto-leukotriene B4
    C05950 20-Carboxy-leukotriene B4
    C03577 20-Hydroxy-leukotriene E4
    C11361 N-Acetylleukotriene E4
  FA0303 Thromboxanes
    C02198 Thromboxane A2
    C05963 Thromboxane B2
    C05964 11-Dehydro-thromboxane B2
  FA0304 Lipoxins
    C06314 Lipoxin A4
    C06315 Lipoxin B4
  FA0305 Hydroxy/hydroperoxyeicosatrienoic acids
    C14772 5,6-DHET
    C14773 8,9-DHET
    C14774 11,12-DHET
    C14775 14,15-DHET
    C14782 11,12,15-THETA
    C14814 11,14,15-THETA
  FA0306 Hydroxy/hydroperoxyeicosatetraenoic acids
    C05356 5(S)-HPETE
    C14823 8(S)-HPETE
    C04822 8(R)-HPETE
    C14821 9(S)-HPETE
    C14820 11(R)-HPETE
    C05965 12(S)-HPETE
    C14812 12(R)-HPETE
    C05966 15(S)-HPETE
    C04805 5(S)-HETE
    C14776 8(S)-HETE
    C14824 8(R)-HETE
    C14779 9(S)-HETE
    C14780 11(R)-HETE
    C14777 12(S)-HETE
    C14822 12(R)-HETE
    C04742 15(S)-HETE
    C14778 16(R)-HETE
    C14749 19(S)-HETE
    C14748 20-HETE
    C14732 5-OxoETE
    C14807 12-OxoETE
    C04577 15-OxoETE
    C14815 5,6-Epoxytetraene
  FA0307 Hydroxy/hydroperoxyeicosapentaenoic acids
    C18175 5,6-Epoxy-18R-HEPE
    C18176 5S-Hydroperoxy-18R-HEPE
    C18177 18R-HEPE
  FA0308 Epoxyeicosatrienoic acids
    C14768 5,6-EET
    C14769 8,9-EET
    C14770 11,12-EET
    C14771 14,15-EET
    C14813 11-Hydroxy-14,15-EETA
    C14781 15-Hydroxy-11,12-EETA
  FA0309 Hepoxilins
    C04849 Hepoxilin A3
    C04843 Trioxilin A3
    C14808 Hepoxilin A3
    C14810 Hepoxilin B3
    C14809 Trioxilin A3
    C14811 Trioxilin B3
  FA0310 Levuglandins
    C13807 Levuglandin E2
    C13808 Levuglandin D2
  FA0311 Isoprostanes
    C13809 8-Isoprostaglandin F2alpha
    C14794 2,3-Dinor-8-iso prostaglandin F2alpha
  FA0312 Clavulones
    C13810 Clavulone I
    C13812 Clavulone II
    C13813 Clavulone III
    C13814 Clavulone IV
  FA0313 Isofurans
  FA0314 Resolvin Es
    C18171 Resolvin E1
    C18173 Resolvin E2
  FA0315 Eicosa-1,2-dioxolanes
  FA0300 Other Eicosanoids
    C13843 17R,18S-Epoxy-5Z,8Z,11Z,14Z-icosatetraenoic acid
FA04 Docosanoids
  FA0401 Neuroprostanes
    C13818 F4-Neuroprostane (4-series)
    C13819 F4-Neuroprostane (7-series)
  FA0402 Neurofurans
  FA0403 Resolvin Ds
    C18178 Resolvin D1
    C18179 Resolvin D2
  FA0404 Protectins
  FA0405 Maresins
  FA0406 Docosa-1,2-dioxolanes
  FA0400 Other Docosanoids
    C16533 (13Z,16Z)-Docosa-13,16-dienoic acid
    C16534 (13E,16E,19E)-Docosa-13,16,19-trienoic acid
    C16527 (7Z,10Z,13Z,16Z)-Docosa-7,10,13,16-tetraenoic acid
    C16513 (7Z,10Z,13Z,16Z,19Z)-Docosa-7,10,13,16,19-pentaenoic acid
    C06429 (4Z,7Z,10Z,13Z,16Z,19Z)-Docosahexaenoic acid
    C16185 (4Z,7Z,10Z,13Z,16Z,19Z)-Docosahexaenoic acid ethyl ester
FA05 Fatty alcohols
  C05979 1-Propanol
  C06142 1-Butanol
  C16834 1-Pentanol
  C00756 1-Octanol
  C17144 3-Octanol
  C14273 1,2-Octanediol
  C14218 1,8-Octanediol
  C14696 1-Nonanol
  C01633 1-Decanol
  C02277 1-Dodecanol
  C14509 1-Tridecanol
  C00823 1-Hexadecanol
  C08381 1-Hexacosanol
  C08387 1-Octacosanol
  C08385 (10S)-Nonacosan-10-ol
  C08392 1-Triacontanol
  C08378 1-Hentriacontanol
  C08492 (3Z)-3-Hexen-1-ol
  C14272 1-Octen-3-ol
  C08375 (3Z,6Z,9Z)-3,6,9-Dodecatrien-1-ol
  C16873 (10E,12Z)-Hexadeca-10,12-dien-1-ol
  C14710 2-Methylpropan-1-ol
  C07328 3-Methylbutan-1-ol
  C02498 2-Ethylhexan-1-ol
  C01390 3-Methyl-2-buten-1-ol
  C07288 6-Methyl-5-hepten-2-ol
  C18011 7-Hydroxy-6-methylhepta-3,5-dienal
  C04433 (E)-3,7-Dimethylocta-1,6-diene-3,8-diol
  C08447 Dehydrosafynol
  C08458 Safynol
  C08450 Falcarinol
  C20044 Enanthotoxin
  C08402 Cicutoxin
  C08449 Falcarindiol
  C19994 Virol B
  C01349 Docebenone
  C01844 Pravastatin
  C08553 PM-Toxin A
  C08470 Bullatacinone
FA06 Fatty aldehydes
  C14390 Heptanal
  C01545 Octanal
  C12307 Decanal
  C02278 Dodecanal
  C01948 Pentadecanal
  C00517 Hexadecanal
  C01838 Octadecanal
  C16310 (3Z)-Hexenal
  C08497 (2E)-Hexenal
  C06123 (2E)-Hexadecenal
  C19249 (E,E)-2,4-Hexadienal
  C08499 (2E,6Z)-2,6-Nonadienal
  C16343 (8Z,11Z,14Z)-8,11,14-Heptadecatrienal
  C00232 Succinate semialdehyde
FA07 Fatty esters
  FA0701 Wax monoesters
    C10320 Cornudentanone
    C19318 Allyl isovalerate
    C12289 Isoamyl isovalerate
    C08546 Tiglyl tiglate
    C13821 Palmityl palmitate
    C12306 Allyl cyclohexylpropionate
    C11514 (2E)-3-(Methoxycarbonyl)pent-2-enedioic acid
    C16752 Acevaltrate
  FA0702 Wax diesters
    C07874 1,4-Bis(2-ethylhexyl) sulfosuccinate
    C13822 2S,3R-Didecanoyl-docosane-2,3-diol
  FA0703 Cyano esters
    C13845 1,3-Di-(octadec-9Z-enoyl)-1-cyano-2-methylene-propane-1,3-diol
  FA0704 Lactones
    C01770 gamma-Butyrolactone
    C13823 11-Undecanolactone
  FA0705 Fatty acyl CoAs
    C00024 Acetyl-CoA
    C00100 Propanoyl-CoA
    C00136 Butanoyl-CoA
    C00888 Pentanoyl-CoA
    C05270 Hexanoyl-CoA
    C01944 Octanoyl-CoA
    C01942 Nonanoyl-CoA
    C05274 Decanoyl-CoA
    C01832 Dodecanoyl-CoA
    C02593 Tetradecanoyl-CoA
    C00154 Hexadecanoyl-CoA
    C00412 Octadecanoyl-CoA
    C02041 Icosanoyl-CoA
    C16528 Docosanoyl-CoA
    C16529 Tetracosanoyl-CoA
    C21932 Hexacosanoyl-CoA
    C21934 Octacosanoyl-CoA
    C00894 Propenoyl-CoA
    C02331 3-Butenoyl-CoA
    C00877 (2E)-Butenoyl-CoA
    C02451 (2E)-Pentenoyl-CoA
    C05271 (2E)-Hexenoyl-CoA
    C05276 (2E)-Octenoyl-CoA
    C05275 (2E)-Decenoyl-CoA
    C03221 (2E)-Dodecenoyl-CoA
    C02944 (3Z)-Dodecenoyl-CoA
    C05273 (2E)-Tetradecenoyl-CoA
    C06737 (11Z)-Tetradecenoyl-CoA
    C06736 (11E)-Tetradecenoyl-CoA
    C05272 (2E)-Hexadecenoyl-CoA
    C21943 (6Z)-Hexadecenoyl-CoA
    C21072 (9Z)-Hexadecenoyl-CoA
    C16218 (2E)-Octadecenoyl-CoA
    C00510 (9Z)-Octadecenoyl-CoA
    C21945 (11Z)-Octadecenoyl-CoA
    C16530 (11Z)-Icosenoyl-CoA
    C21947 (13Z)-Icosenoyl-CoA
    C16531 (13Z)-Docosenoyl-CoA
    C16532 (15Z)-Tetracosenoyl-CoA
    C17279 (17Z)-Hexacosenoyl-CoA
    C05279 (2E,6Z)-Dodecadienoyl-CoA
    C05280 (3Z,6Z)-Dodecadienoyl-CoA
    C21981 (6Z,9Z)-Hexadecadienoyl-CoA
    C21935 (6Z,9Z)-Octadecadienoyl-CoA
    C02050 (9Z,12Z)-Octadecadienoyl-CoA
    C16162 (9Z,12Z,15Z)-Octadecatrienoyl-CoA
    C03035 (6Z,9Z,12Z)-Octadecatrienoyl-CoA
    C16163 (6Z,9Z,12Z,15Z)-Octadecatetraenoyl-CoA
    C21937 (8Z,11Z)-Icosadienoyl-CoA
    C16180 (11Z,14Z)-Icosadienoyl-CoA
    C16179 (11Z,14Z,17Z)-Icosatrienoyl-CoA
    C03595 (8Z,11Z,14Z)-Icosatrienoyl-CoA
    C16164 (8Z,11Z,14Z,17Z)-Icosatetraenoyl-CoA
    C21939 (5Z,8Z,11Z)-Icosatrienoyl-CoA
    C02249 (5Z,8Z,11Z,14Z)-Icosatetraenonyl-CoA
    C16165 (5Z,8Z,11Z,14Z,17Z)-Icosapentaenoyl-CoA
    C16645 (13Z,16Z)-Docosadienoyl-CoA
    C21941 (7Z,10Z,13Z)-Docosatrienoyl-CoA
    C16170 (7Z,10Z,13Z,16Z)-Docosatetraenoyl-CoA
    C16166 (7Z,10Z,13Z,16Z,19Z)-Docosapentaenoyl-CoA
    C16173 (4Z,7Z,10Z,13Z,16Z)-Docosapentaenoyl-CoA
    C16169 (4Z,7Z,10Z,13Z,16Z,19Z)-Docosahexaenoyl-CoA
    C16171 (9Z,12Z,15Z,18Z)-Tetracosatetraenoyl-CoA
    C16167 (9Z,12Z,15Z,18Z,21Z)-Tetracosapentaenoyl-CoA
    C16172 (6Z,9Z,12Z,15Z,18Z)-Tetracosapentaenoyl-CoA
    C16168 (6Z,9Z,12Z,15Z,18Z,21Z)-Tetracosahexaenoyl-CoA
    C16387 (2E,6Z,9Z,12Z,15Z,18Z)-Tetracosahexaenoyl-CoA
    C16374 (2E,6Z,9Z,12Z,15Z,18Z,21Z)-Tetracosaheptaenoyl-CoA
    C21961 (11Z,14Z,17Z,20Z)-Hexacosatetraenoyl-CoA
    C21949 (11Z,14Z,17Z,20Z,23Z)-Hexacosapentaenoyl-CoA
    C21965 (8Z,11Z,14Z,17Z,20Z)-Hexacosapentaenoyl-CoA
    C21953 (8Z,11Z,14Z,17Z,20Z,23Z)-Hexacosahexaenoyl-CoA
    C21963 (13Z,16Z,19Z,22Z)-Octacosatetraenoyl-CoA
    C21951 (13Z,16Z,19Z,22Z,25Z)-Octacosapentaenoyl-CoA
    C21967 (10Z,13Z,16Z,19Z,22Z)-Octacosapentaenoyl-CoA
    C21959 (10Z,13Z,16Z,19Z,22Z,25Z)-Octacosahexaenoyl-CoA
    C00827 Lactoyl-CoA
    C05668 3-Hydroxypropanoyl-CoA
    C03561 (R)-3-Hydroxybutanoyl-CoA
    C01144 (S)-3-Hydroxybutanoyl-CoA
    C03237 5-Hydroxypentanoyl-CoA
    C05268 (S)-3-Hydroxyhexanoyl-CoA
    C05278 (R)-3-Hydroxyoctanoyl-CoA
    C05266 (S)-3-Hydroxyoctanoyl-CoA
    C05264 (S)-3-Hydroxydecanoyl-CoA
    C05262 (S)-3-Hydroxydodecanoyl-CoA
    C05260 (S)-3-Hydroxytetradecanoyl-CoA
    C05258 (S)-3-Hydroxyhexadecanoyl-CoA
    C16217 3-Hydroxyoctadecanoyl-CoA
    C16388 (3R,6Z,9Z,12Z,15Z,18Z)-3-Hydroxytetracosapentaenoyl-CoA
    C16375 (3R,6Z,9Z,12Z,15Z,18Z,21Z)-3-Hydroxytetracosahexaenoyl-CoA
    C05989 3-Oxopropanoyl-CoA
    C00332 Acetoacetyl-CoA
    C05269 3-Oxohexanoyl-CoA
    C05267 3-Oxooctanoyl-CoA
    C05265 3-Oxodecanoyl-CoA
    C05263 3-Oxododecanoyl-CoA
    C05261 3-Oxotetradecanoyl-CoA
    C05259 3-Oxohexadecanoyl-CoA
    C16216 3-Oxooctadecanoyl-CoA
    C16389 (6Z,9Z,12Z,15Z,18Z)-3-Oxotetracosapentaenoyl-CoA
    C16376 (6Z,9Z,12Z,15Z,18Z,21Z)-3-Oxotetracosahexaenoyl-CoA
    C16273 3-Hydroxy-5-oxohexanoyl-CoA
    C00313 Oxalyl-CoA
    C00083 Malonyl-CoA
    C00091 Succinyl-CoA
    C00527 Glutaryl-CoA
    C14143 Adipyl-CoA
    C01063 Pimeloyl-CoA
    C02411 (2E)-4-Carboxybut-2-enoyl-CoA
    C06723 6-Carboxyhex-2-enoyl-CoA
    C04348 (S)-Malyl-CoA
    C03058 2-Hydroxyglutaryl-CoA
    C14145 (3S)-3-Hydroxyadipyl-CoA
    C06714 3-Hydroxypimeloyl-CoA
    C02232 3-Oxoadipyl-CoA
    C06715 3-Oxopimeloyl-CoA
    C05117 3-Aminobutanoyl-CoA
    C05231 L-3-Aminobutanoyl-CoA
    C02801 4-Aminobutanoyl-CoA
    C03357 4-Acetamidobutanoyl-CoA
    C06625 Malonamoyl-CoA
    C00630 2-Methylpropanoyl-CoA
    C01033 2-Methylbutanoyl-CoA
    C02939 3-Methylbutanoyl-CoA
    C03460 2-Methylprop-2-enoyl-CoA
    C03345 (E)-2-Methylbut-2-enoyl-CoA
    C03069 3-Methylbut-2-enoyl-CoA
    C03466 3-Methylbut-3-enoyl-CoA
    C11949 3-Isopropylbut-3-enoyl-CoA
    C07296 4,8,12-Trimethyltridecanoyl-CoA
    C11946 cis-2-Methyl-5-isopropylhexa-2,5-dienoyl-CoA
    C11945 trans-2-Methyl-5-isopropylhexa-2,5-dienoyl-CoA
    C05998 3-Hydroxy-3-methylbutanoyl-CoA
    C06000 (S)-3-Hydroxy-2-methylpropanoyl-CoA
    C04405 (2S,3S)-3-Hydroxy-2-methylbutanoyl-CoA
    C04047 3-Hydroxy-2-methylpropanoyl-CoA
    C11947 3-Hydroxy-2,6-dimethyl-5-methylene-heptanoyl-CoA
    C07343 2-Hydroxyphytanoyl-CoA
    C03344 2-Methylacetoacetyl-CoA
    C03685 7-Methyl-3-oxooctanoyl-CoA
    C16466 7-Methyl-3-oxo-6-octenoyl-CoA
    C11407 (3R)-3-Isopropenyl-6-oxoheptanoyl-CoA
    C11421 (3S)-3-Isopropenyl-6-oxoheptanoyl-CoA
    C07297 3-Oxopristanoyl-CoA
    C01213 (R)-Methylmalonyl-CoA
    C00683 (S)-Methylmalonyl-CoA
    C00531 Itaconyl-CoA
    C06028 2-Methylfumaryl-CoA
    C03231 (E)-3-Methylglutaconyl-1-CoA
    C11936 3-Isopropenylpimelyl-CoA
    C01291 3-(4-Methylpent-3-en-1-yl)pent-2-enedioyl-CoA
    C01011 (3S)-Citramalyl-CoA
    C00356 (S)-3-Hydroxy-3-methylglutaryl-CoA
    C04675 3-Hydroxy-3-(4-methylpent-3-en-1-yl)glutaryl-CoA
    C00566 (3S)-Citryl-CoA
    C00882 Dephospho-CoA
    C03724 S-(5-Hydroxy-2-furoyl)-CoA
    C09823 Cyclohexane-1-carbonyl-CoA
    C09811 Cyclohex-1-ene-1-carbonyl-CoA
    C09810 Cyclohexa-1,4-diene-1-carbonyl-CoA
    C06322 Cyclohexa-1,5-diene-1-carbonyl-CoA
    C09809 Cyclohexa-2,5-diene-1-carbonyl-CoA
    C06749 6-Hydroxycyclohex-1-ene-1-carbonyl-CoA
    C09821 6-Oxocyclohex-1-ene-1-carbonyl-CoA
    C09812 2-Hydroxycyclohexane-1-carbonyl-CoA
    C09824 2,6-Dihydroxycyclohexane-1-carbonyl-CoA
    C09813 2-Oxocyclohexane-1-carbonyl-CoA
    C09825 2-Hydroxy-6-oxocyclohexane-1-carbonyl-CoA
    C05165 2-Amino-5-oxocyclohex-1-enecarbonyl-CoA
    C11934 2-Hydroxy-4-isopropenylcyclohexane-1-carboxyl-CoA
    C02247 Anthraniloyl-CoA
    C12092 N-Methylanthraniloyl-CoA
    C04316 (1-Hydroxycyclohexan-1-yl)acetyl-CoA
    C00540 Cinnamoyl-CoA
    C00223 4-Coumaroyl-CoA
    C00323 Caffeoyl-CoA
    C00406 Feruloyl-CoA
    C12203 5-Hydroxyferuloyl-CoA
